A KEGG ortholog group

[Pathways]
RNA degradation (map03018)

[Functional classification]
KEGG Orthology (KO) > Brite Hierarchies > Protein families: genetic information processing > Messenger RNA biogenesis
KEGG Orthology (KO) > Brite Hierarchies > Protein families: genetic information processing > Chromosome and associated proteins
Messenger RNA biogenesis > Eukaryotic type > mRNA surveillance and transport factors > mRNA cycle factors > P-body specific factors
Messenger RNA biogenesis > Eukaryotic type > mRNA degradation factors > 5'-3' decay > Decapping complex
Chromosome and associated proteins > Eukaryotic type > Gene silencing > piRNA pathway

Name of this ortholog: mRNA-decapping enzyme 1A
KEGG ortholog K12610
Symbol: DCP1A
EC: 3.-.-.-

[Genes in model organisms]
Homo sapiens (human): DCP1A
Mus musculus (house mouse): Dcp1a
Rattus norvegicus (rat): Dcp1a
Danio rerio (zebrafish): dcp1a

[Cross-references]
TC: 3.A.18.1

[References]
Lykke-Andersen J. Identification of a human decapping complex associated with hUpf proteins in nonsense-mediated decay. Mol Cell Biol 22:8114-21 (2002) PMID:12417715
